Mercuric Chloride
Caenorhabditis elegans, Comparative Toxicogenomics Database, MeSH D008627

Mercuric Chloride results in increased expression of mRNA:
- acp-6, AH10.2, aip-1, alh-12, asns-2, asp-12, asp-14, asp-16, asp-7, B0507.8, B0507.9, best-17, C01B4.7, C01B4.8, C01G10.4, C02H6.1, C06C6.7, C06E4.6, C08E3.1, C08E8.5, C08F11.3, C08G5.3, C10C5.3, C10C5.4, C10F3.7, C12D12.1, C15B12.8, C16B8.2, C17B7.10, C17B7.4, C17H12.10, C17H12.6, C18B2.2, C18H7.1, C18H9.5, C18H9.6, C25H3.1, C26B9.5, C27B7.7, C28G1.2, C29F3.7, C33D3.5, C35A5.6, C43D7.4, C45B2.3, C47D12.5, C49G7.13, C53A5.9, C54F6.5, C55A1.6, C55A6.6, catp-3, cbn-1, ccb-2, cdd-1, cex-1, chil-18, ckb-2, clc-11, clec-125, clec-163, clec-2, clec-3, clec-45, clec-53, clec-55, clec-56, clec-62, clec-64, clec-70, clec-74, clec-9, cnc-6, cng-3, col-149, comt-3, cpg-18, cpg-8, cpr-9, ctsa-4.1, ctsa-4.2, cutl-14, cyp-13A7, cyp-13A8, cyp-33C6, cyp-33C7, cyp-34A7, cytb-5.2, D1005.5, D1053.3, dach-1, ddn-1, dhrr-1, dhsl-4, dod-17, dod-24, drd-1, droe-8, E03G2.1, E04F6.15, elo-6, elo-9, F02C12.2, F07C4.10, F08D12.2, F12A10.1, F14F8.8, F14H12.3, F15H10.5, F15H10.8, F17C11.6, F21C10.9, F25A2.1, F26F2.2, F26F2.5, F28H7.3, F32G8.3, F32H5.1, F35B3.3, F41B4.3, F41C3.1, F42A10.6, F42A10.7, F42C5.3, F43C11.8, F44A2.3, F47B8.2, F49E12.10, F49F1.7, F49H6.5, F53A9.9, F53C3.6, F54D5.4, F55A12.6, gtnt-32, F55G11.2, F55G1.15, F55G11.6, F56A4.10, F56C3.9, F56D5.3, F56H6.13, F57E7.2, far-4, fbl-1, fbxa-118, fbxa-136, fbxa-18, fbxa-24, fbxa-7 (PMID 24118919)
- fbxa-74, fbxa-86, fip-3, flp-3, flp-5, ges-1, glf-1, gpa-14, gst-15, gst-16, gst-30, gst-31, gst-35, gst-4, gsto-2, H09F14.1, H14E04.3, H20E11.2, haf-7, hpo-26, hpo-8, hrg-11.4, hrg-3, hsp-16.48, igeg-2, ikb-1, irg-5, jmjd-3.3, K01A2.10, K01A6.4, K01D12.1, K01D12.3, K02E10.7, K04F1.9, K05B2.4, K12H4.7, lec-7, lido-16, lipl-1, lips-5, lys-9, M01G12.2, M01G12.5, M03A1.3, M162.5, M60.7, math-34, mec-9, mfb-1, mfsd-8.1, mfsd-8.5, mrp-1, mrp-2, msra-1, mtl-1, mtl-2, mul-1, nanp-1, nas-31, ncx-9, nep-14, nhr-12, nhr-208, nhr-237, nhr-99, nlp-39, nspg-6, nssp-54, nssp-72, nssp-78, nssp-86, nxnr-1, oac-12, oac-20, oac-24, oac-6, pals-2, pals-29, pals-3, pals-30, pals-33, pals-38, pals-5, pals-7, pals-8, pcp-4, PDB1.1, pgp-10, pgp-15, pgp-5, pgp-7, pho-6, plep-1, ptr-22, pugs-8, R05H10.1, R05H10.7, R09H10.1, R10D12.6, R10H10.3, R13H7.2, rrf-2, scl-24, scl-25, scl-5, sdz-8, sel-8, slc-36.5, smvt-1, snf-11, spe-38, spi-2, spp-18, spp-2, srap-1, sre-22, srh-70, srlf-3, srlf-35, srlf-36, srlf-37, srm-4, srr-4, srsx-21, srsx-34, srw-7, srx-134, str-144, svct-1, sysm-1, T05E7.4, T08G5.1, T09B4.6, T09B4.7, T10G3.4, T13F3.6, T14E8.2, T19D12.3, T25D10.1, T28A11.16, T28A11.19, T28A11.5, T28F3.5, T28H11.8, tep-1, try-6, ttr-22, twk-7, txt-3, tyr-3 (PMID 24118919)
- ugt-11, ugt-12, ugt-2, ugt-20, ugt-21, ugt-25, ugt-3, ugt-4, ugt-40, ugt-41, ugt-51, ugt-56, ugt-66, ugt-8, ugt-9, W02F12.2, W03G1.5, W06H8.2, W07B8.4, W09G12.7, W09G12.8, xxxp-1, Y119C1B.3, Y15E3A.4, Y17G7B.8, Y38F2AR.12, Y38H6C.8, Y39A3A.3, Y39B6A.1, Y39D8A.1, Y39G8B.5, Y39H10A.1, Y40B10B.1, Y42A5A.3, Y42G9A.3, Y43C5A.3, Y45F10D.6, Y49E10.18, Y4C6B.2, Y51A2B.8, Y53F4B.8, Y57G11B.3, Y69H2.10, Y6E2A.7, Y7A5A.1, Y9C9A.8, ZC196.3, ZC196.4, ZC581.3, zig-2, ZK1240.8, ZK1320.3, ZK228.4, ZK470.4, ZK563.2, ZK675.4, ZK84.4, zzz-1 (PMID 24118919)
- gcs-1, gst-38, hsp-16.2, hsp-70 (PMID 21692103)
- clk-2, isp-1 (PMID 21843797)

Mercuric Chloride results in decreased expression of mRNA:
- bicd-1, C40A11.7, ces-1, clec-120, col-120, col-13, col-141, col-143, col-162, col-38, col-49, col-60, col-7, col-71, col-73, col-77, col-80, col-90, cyp-29A4, dpy-13, dpy-3, dpy-5, F25E2.2, F28H1.1, F34D6.1, F35E8.2, F40F8.3, F40G9.9, F49H6.12, F55C9.5, F56A8.8, fbxa-26, fbxb-105, fbxb-117, fbxb-119, fbxb-17, fbxb-22, fbxb-31, fbxb-50, fbxb-71, fbxb-83, fbxb-85, fbxb-94, fbxc-22, fmo-2, grd-14, H17B01.2, idpp-9, ins-39, K03B8.11, K05F6.4, K08H2.2, kin-34, lon-3, nas-22, pap-2, pap-3, sdz-1, sdz-14, sdz-19, sdz-21, sgnh-1, srx-49, srz-103, sth-1, str-148, str-23, str-262, T04C9.2, T11F9.15, T27E9.6, tag-276, tbx-37, txt-2, unc-68, vit-4, vit-5, Y39G10AL.1, Y51H7C.1, Y51H7C.13, Y57A10C.1, Y57G7A.2, Y5H2B.3, Y62H9A.12, Y62H9A.4, Y75B7AR.1, Y82E9BL.3, Y82E9BL.5, zig-10, ZK180.5, ZK180.6 (PMID 24118919)
- gas-1, mev-1 (PMID 21843797)

Mercuric Chloride results in decreased activity of protein:
- aqp-4 (PMID 11118622)

Interactions in context:
- ARRD-3 protein results in increased susceptibility to Mercuric Chloride (PMID 24118919)
- ARRD-9 protein results in decreased susceptibility to Mercuric Chloride (PMID 24118919)
- ASNS-2 protein results in decreased susceptibility to Mercuric Chloride (PMID 24118919)
- ASP-14 protein results in decreased susceptibility to Mercuric Chloride (PMID 24118919)
- ASP-7 protein results in increased susceptibility to Mercuric Chloride (PMID 24118919)
- B0524.4 protein results in increased susceptibility to Mercuric Chloride (PMID 24118919)
- BEST-17 protein results in decreased susceptibility to Mercuric Chloride (PMID 24118919)
- C01B4.8 protein results in increased susceptibility to Mercuric Chloride (PMID 24118919)
- C05E4.12 protein results in increased susceptibility to Mercuric Chloride (PMID 24118919)
- C08F11.14 protein results in increased susceptibility to Mercuric Chloride (PMID 24118919)
- C16B8.2 protein results in decreased susceptibility to Mercuric Chloride (PMID 24118919)
- C17H12.6 protein results in increased susceptibility to Mercuric Chloride (PMID 24118919)
- C18B2.2 protein results in increased susceptibility to Mercuric Chloride (PMID 24118919)
- C18H7.4 protein results in increased susceptibility to Mercuric Chloride (PMID 24118919)
- C33E10.1 protein results in decreased susceptibility to Mercuric Chloride (PMID 24118919)
- C49G7.10 protein results in increased susceptibility to Mercuric Chloride (PMID 24118919)
- CCCH-5 protein results in decreased susceptibility to Mercuric Chloride (PMID 24118919)
- CDR-4 protein results in decreased susceptibility to Mercuric Chloride (PMID 24118919)
- CEX-1 protein results in decreased susceptibility to Mercuric Chloride (PMID 24118919)
- CKB-2 protein results in increased susceptibility to Mercuric Chloride (PMID 24118919)
- CLEC-163 protein results in increased susceptibility to Mercuric Chloride (PMID 24118919)
- CLEC-3 protein results in increased susceptibility to Mercuric Chloride (PMID 24118919)
- CLEC-62 protein results in decreased susceptibility to Mercuric Chloride (PMID 24118919)
- CLEC-64 protein results in increased susceptibility to Mercuric Chloride (PMID 24118919)
- CLEC-9 protein results in increased susceptibility to Mercuric Chloride (PMID 24118919)
- CLK-1 protein affects the susceptibility to Mercuric Chloride (PMID 22209111)
- COL-149 protein results in increased susceptibility to Mercuric Chloride (PMID 24118919)
- COMT-3 protein results in increased susceptibility to Mercuric Chloride (PMID 24118919)
- CUTL-14 protein results in decreased susceptibility to Mercuric Chloride (PMID 24118919)
- CYP-13A7 protein results in decreased susceptibility to Mercuric Chloride (PMID 24118919)
- CYP-14A5 protein results in decreased susceptibility to Mercuric Chloride (PMID 24118919)
- CYP-33C6 protein results in increased susceptibility to Mercuric Chloride (PMID 24118919)
- CYP-33C7 protein results in increased susceptibility to Mercuric Chloride (PMID 24118919)
- CYP-34A7 protein results in increased susceptibility to Mercuric Chloride (PMID 24118919)
- D1065.3 protein results in increased susceptibility to Mercuric Chloride (PMID 24118919)
- DAF-2 protein affects the susceptibility to Mercuric Chloride (PMID 22209111)
- DHRR-1 protein results in increased susceptibility to Mercuric Chloride (PMID 24118919)
- DRD-1 protein results in decreased susceptibility to Mercuric Chloride (PMID 24118919)
- DROE-8 protein results in increased susceptibility to Mercuric Chloride (PMID 24118919)
- ELO-6 protein results in decreased susceptibility to Mercuric Chloride (PMID 24118919)
- F07C4.10 protein results in increased susceptibility to Mercuric Chloride (PMID 24118919)
- F08G2.5 protein results in decreased susceptibility to Mercuric Chloride (PMID 24118919)
- F13A7.11 protein results in decreased susceptibility to Mercuric Chloride (PMID 24118919)
- F14F9.3 protein results in increased susceptibility to Mercuric Chloride (PMID 24118919)
- F14F9.4 protein results in increased susceptibility to Mercuric Chloride (PMID 24118919)
- F15D4.5 protein results in increased susceptibility to Mercuric Chloride (PMID 24118919)
- F22E5.13 protein results in increased susceptibility to Mercuric Chloride (PMID 24118919)
- F26A1.4 protein results in decreased susceptibility to Mercuric Chloride (PMID 24118919)
- F26F2.5 protein results in increased susceptibility to Mercuric Chloride (PMID 24118919)
- F28E10.5 protein results in increased susceptibility to Mercuric Chloride (PMID 24118919)
- F28H7.3 protein results in decreased susceptibility to Mercuric Chloride (PMID 24118919)
- F32G8.3 protein results in decreased susceptibility to Mercuric Chloride (PMID 24118919)
- F32H5.1 protein results in increased susceptibility to Mercuric Chloride (PMID 24118919)
- F40E12.2 protein results in increased susceptibility to Mercuric Chloride (PMID 24118919)
- F41D3.11 protein results in increased susceptibility to Mercuric Chloride (PMID 24118919)
- F44E5.4 protein results in increased susceptibility to Mercuric Chloride (PMID 24118919)
- F46A8.9 protein results in increased susceptibility to Mercuric Chloride (PMID 24118919)
- F53C3.6 protein results in increased susceptibility to Mercuric Chloride (PMID 24118919)
- F54D11.3 protein results in decreased susceptibility to Mercuric Chloride (PMID 24118919)
- F54F7.2 protein results in increased susceptibility to Mercuric Chloride (PMID 24118919)
- F55A12.6 protein results in decreased susceptibility to Mercuric Chloride (PMID 24118919)
- F55C10.4 protein results in increased susceptibility to Mercuric Chloride (PMID 24118919)
- F55C5.2 protein results in decreased susceptibility to Mercuric Chloride (PMID 24118919)
- F56C3.4 protein results in increased susceptibility to Mercuric Chloride (PMID 24118919)
- F56C3.9 protein results in increased susceptibility to Mercuric Chloride (PMID 24118919)
- F56H1.3 protein results in decreased susceptibility to Mercuric Chloride (PMID 24118919)
- F56H6.1 protein results in increased susceptibility to Mercuric Chloride (PMID 24118919)
- F56H6.2 protein results in decreased susceptibility to Mercuric Chloride (PMID 24118919)
- F57G4.1 protein results in increased susceptibility to Mercuric Chloride (PMID 24118919)
- FBXA-116 protein results in decreased susceptibility to Mercuric Chloride (PMID 24118919)
- FBXA-136 protein results in increased susceptibility to Mercuric Chloride (PMID 24118919)
- FBXA-161 protein results in increased susceptibility to Mercuric Chloride (PMID 24118919)
- FBXA-24 protein results in decreased susceptibility to Mercuric Chloride (PMID 24118919)
- FBXB-50 protein results in increased susceptibility to Mercuric Chloride (PMID 24118919)
- FBXB-86 protein results in decreased susceptibility to Mercuric Chloride (PMID 24118919)
- FBXC-58 protein results in decreased susceptibility to Mercuric Chloride (PMID 24118919)
- FBXC-6 protein results in increased susceptibility to Mercuric Chloride (PMID 24118919)
- GCS-1 protein results in decreased susceptibility to Mercuric Chloride (PMID 24118919)
- GST-12 protein results in decreased susceptibility to Mercuric Chloride (PMID 24118919)
- GST-14 protein results in decreased susceptibility to Mercuric Chloride (PMID 24118919)
- HRG-3 protein results in increased susceptibility to Mercuric Chloride (PMID 24118919)
- HSP-16.41 protein results in increased susceptibility to Mercuric Chloride (PMID 24118919)
- IKB-1 protein results in decreased susceptibility to Mercuric Chloride (PMID 24118919)
- IRG-2 protein results in decreased susceptibility to Mercuric Chloride (PMID 24118919)
- K01D12.1 protein results in increased susceptibility to Mercuric Chloride (PMID 24118919)
- K09D9.1 protein results in increased susceptibility to Mercuric Chloride (PMID 24118919)
- LIPS-5 protein results in increased susceptibility to Mercuric Chloride (PMID 24118919)
- MEC-9 protein results in increased susceptibility to Mercuric Chloride (PMID 24118919)
- MRP-1 protein results in increased susceptibility to Mercuric Chloride (PMID 24118919)
- MRP-2 protein results in increased susceptibility to Mercuric Chloride (PMID 24118919)
- MSRA-1 protein results in increased susceptibility to Mercuric Chloride (PMID 24118919)
- MUL-1 protein results in increased susceptibility to Mercuric Chloride (PMID 24118919)
- NCX-9 protein results in increased susceptibility to Mercuric Chloride (PMID 24118919)
- NHR-12 protein results in increased susceptibility to Mercuric Chloride (PMID 24118919)
- NHR-214 protein results in increased susceptibility to Mercuric Chloride (PMID 24118919)
- NSPG-6 protein results in decreased susceptibility to Mercuric Chloride (PMID 24118919)
- NSSP-78 protein results in increased susceptibility to Mercuric Chloride (PMID 24118919)
- OAC-24 protein results in increased susceptibility to Mercuric Chloride (PMID 24118919)
- OTPL-5 protein results in decreased susceptibility to Mercuric Chloride (PMID 24118919)
- PALS-38 protein results in increased susceptibility to Mercuric Chloride (PMID 24118919)
- PARG-2 protein results in decreased susceptibility to Mercuric Chloride (PMID 24118919)
- PDB1.1 protein results in increased susceptibility to Mercuric Chloride (PMID 24118919)
- PGP-10 protein results in decreased susceptibility to Mercuric Chloride (PMID 24118919)
- PGPH-3 protein results in decreased susceptibility to Mercuric Chloride (PMID 24118919)
- R06B10.1 protein results in increased susceptibility to Mercuric Chloride (PMID 24118919)
- R07C3.13 protein results in decreased susceptibility to Mercuric Chloride (PMID 24118919)
- R13H7.2 protein results in increased susceptibility to Mercuric Chloride (PMID 24118919)
- R148.4 protein results in decreased susceptibility to Mercuric Chloride (PMID 24118919)
- R155.3 protein results in increased susceptibility to Mercuric Chloride (PMID 24118919)
- R160.3 protein results in increased susceptibility to Mercuric Chloride (PMID 24118919)
- RGS-10 protein results in increased susceptibility to Mercuric Chloride (PMID 24118919)
- SCL-25 protein results in increased susceptibility to Mercuric Chloride (PMID 24118919)
- SLC-17.5 protein results in decreased susceptibility to Mercuric Chloride (PMID 24118919)
- SNF-4 protein results in decreased susceptibility to Mercuric Chloride (PMID 24118919)
- SRI-16 protein results in decreased susceptibility to Mercuric Chloride (PMID 24118919)
- SRI-36 protein results in increased susceptibility to Mercuric Chloride (PMID 24118919)
- SRLF-19 protein results in decreased susceptibility to Mercuric Chloride (PMID 24118919)
- SRM-4 protein results in decreased susceptibility to Mercuric Chloride (PMID 24118919)
- SRP-9 protein results in increased susceptibility to Mercuric Chloride (PMID 24118919)
- SRSX-21 protein results in decreased susceptibility to Mercuric Chloride (PMID 24118919)
- SRSX-34 protein results in increased susceptibility to Mercuric Chloride (PMID 24118919)
- SRX-92 protein results in increased susceptibility to Mercuric Chloride (PMID 24118919)
- STDH-2 protein results in increased susceptibility to Mercuric Chloride (PMID 24118919)
- STR-175 protein results in decreased susceptibility to Mercuric Chloride (PMID 24118919)
- STR-227 protein results in decreased susceptibility to Mercuric Chloride (PMID 24118919)
- T01H10.4 protein results in increased susceptibility to Mercuric Chloride (PMID 24118919)
- T05E7.4 protein results in decreased susceptibility to Mercuric Chloride (PMID 24118919)
- T08G3.4 protein results in increased susceptibility to Mercuric Chloride (PMID 24118919)
- T09F5.10 protein results in increased susceptibility to Mercuric Chloride (PMID 24118919)
- T11B7.2 protein results in decreased susceptibility to Mercuric Chloride (PMID 24118919)
- T22B7.7 protein results in increased susceptibility to Mercuric Chloride (PMID 24118919)
- T25D10.1 protein results in decreased susceptibility to Mercuric Chloride (PMID 24118919)
- T28F3.5 protein results in increased susceptibility to Mercuric Chloride (PMID 24118919)
- TRPL-5 protein results in increased susceptibility to Mercuric Chloride (PMID 24118919)
- TRY-6 protein results in increased susceptibility to Mercuric Chloride (PMID 24118919)
- TSP-5 protein results in decreased susceptibility to Mercuric Chloride (PMID 24118919)
- TXT-3 protein results in decreased susceptibility to Mercuric Chloride (PMID 24118919)
- TYR-3 protein results in increased susceptibility to Mercuric Chloride (PMID 24118919)
- UGT-19 protein results in decreased susceptibility to Mercuric Chloride (PMID 24118919)
- UGT-63 protein results in increased susceptibility to Mercuric Chloride (PMID 24118919)
- W07B8.4 protein results in decreased susceptibility to Mercuric Chloride (PMID 24118919)
- W08E12.2 protein results in decreased susceptibility to Mercuric Chloride (PMID 24118919)
- WARF-1 protein results in decreased susceptibility to Mercuric Chloride (PMID 24118919)
- WHT-3 protein results in increased susceptibility to Mercuric Chloride (PMID 24118919)
- Y39B6A.31 protein results in increased susceptibility to Mercuric Chloride (PMID 24118919)
- Y39D8A.1 protein results in increased susceptibility to Mercuric Chloride (PMID 24118919)
- Y39G8C.2 protein results in increased susceptibility to Mercuric Chloride (PMID 24118919)
- Y5H2B.3 protein results in increased susceptibility to Mercuric Chloride (PMID 24118919)
- Y7A5A.3 protein results in increased susceptibility to Mercuric Chloride (PMID 24118919)
- ZC581.3 protein results in increased susceptibility to Mercuric Chloride (PMID 24118919)
- ZIG-2 protein results in increased susceptibility to Mercuric Chloride (PMID 24118919)
- ZK1320.3 protein results in increased susceptibility to Mercuric Chloride (PMID 24118919)
- ZK675.4 protein results in increased susceptibility to Mercuric Chloride (PMID 24118919)
